CREB-regulated transcription coactivator
KEGG ortholog K16335
Symbol: TORC

## Functional classification
KEGG Orthology (KO) > Not Included in Pathway or Brite > Unclassified: genetic information processing > Transcription

## Genes in model organisms
Drosophila melanogaster (fruit fly): Crtc
